Organism: Acinetobacter baylyi (strain ATCC 33305 / BD413 / ADP1)

Sub-pathway: sn-glycerol 3-phosphate from glycerol
Step 1 of 1: Glycerol kinase, gene glpK (ACIAD0930), UniProt Q6FDN3, EC 2.7.1.30
  glycerol + ATP = sn-glycerol 3-phosphate + ADP + H(+) [RHEA:21644]
  Regulation: Inhibited by fructose 1,6-bisphosphate (FBP).
  Function: Key enzyme in the regulation of glycerol uptake and metabolism. Catalyzes the phosphorylation of glycerol to yield sn-glycerol 3-phosphate.
  Evidence for the pathway: by sequence model

Pathway: glycerol degradation via glycerol kinase pathway (polyol metabolism) in Acinetobacter baylyi (strain ATCC 33305 / BD413 / ADP1).
